Akt-dependent and independent mechanisms of mTOR regulation in cancer
Akt-dependent and independent mechanisms of mTOR regulation in cancer. Regan M. Memmott, et al. Cell Signal. ;21(5):656-664. PMC2650010, F1

The lipid kinase PI3K is activated in response to mitogenic signals and phosphorylates the phosphoinositides PI(4)P and PI(4,5)P2 at their D3 position, generating PI(3,4)P2 and PI(3,4,5)P3, respectively. The tumor suppressor PTEN opposes this activity of PI3K. PI(3,4)P2 and PI(3,4,5)P3 bind to Akt and PDK1, promoting their translocation to the cell membrane. Akt is then activated by sequential phosphorylation of T308 and S473 by PDK1 and mTORC2, respectively. Akt, in turn, activates mTORC1 indirectly by phosphorylation and inactivation of TSC2, which suppresses the activity of the Rheb GTPase, an activator of mTORC1. Akt also directly activates mTORC1 through phosphorylation of PRAS40, a component of mTORC1.

Text mining of the figure suggests these Homo sapiens genes: PTEN, PI3, PDK1, TSC1, TSC2, RHEB, RICTOR, MTOR, MLST8
Text mining of the figure suggests these Mus musculus genes: Pten, Pdk1, Tsc1, Tsc2, Rheb, Rictor, Mtor, Mlst8
